MNXR117657: reaction in the MetaNetX namespace

Reaction: (4S)-4-(5,5-dimethylcyclohex-1-en-1-yl)cyclohex-1-ene-1-carbaldehyde + a reduced flavin + O2 = an oxidized flavin + zealexin A1 + H2O
Not balanced or not checked.
Compounds:
- (4S)-4-(5,5-dimethylcyclohex-1-en-1-yl)cyclohex-1-ene-1-carbaldehyde (MNXM10158; chebi:141851), C15H22O, charge 0, SMILES CC1(C)CCC=C([C@@H]2CC=C(C=O)CC2)C1
- a reduced flavin (MNXM728238; chebi:62787), C12H11N4O2*, charge 0, SMILES [*]N1C2=CC(C)=C(C)C=C2NC2=C1NC(=O)NC2=O
- O2 (MNXM735438; chebi:15379), O2, charge 0, SMILES O=O
- an oxidized flavin (MNXM729100; chebi:60531), C12H8N4O2*, charge -1, SMILES [*]N1C2=CC(C)=C(C)C=C2N=C2C(=O)[N-]C(=O)N=C21
- zealexin A1 (MNXM7886; chebi:141852), C15H21O2, charge -1, SMILES CC1(C)CCC=C([C@@H]2CC=C(C(=O)[O-])CC2)C1
- H2O (WATER; mnx:WATER), H2O, charge 0, SMILES [H]O[H]

The same reaction in each source database:
- MetaCyc RXN-12605: (4S)-4-(5,5-dimethylcyclohex-1-en-1-yl)cyclohex-1-ene-1-carbaldehyde + a reduced [NADPH-hemoprotein reductase] + dioxygen => zealexin A1 + an oxidized [NADPH-hemoprotein reductase] + H2O + H+
